GNAQ (G protein subunit alpha q)
Homo sapiens, PhosphoSitePlus regulatory sites

Protein type: G protein; G protein, heterotrimeric; G protein, heterotrimeric alpha G(q)
UniProt: P50148

Modified sites with a known effect (1):
- S53 phosphorylation: GTGESGKsTFIKQMR | domain G-alpha | function: enzymatic activity, inhibited | note: inhibits G-alpha(q) signaling following infection of bacteria Yersinia pseudotuberculosis | PMID 17531806
